Relations of Homo sapiens SLC8A2 in Recon X, through Pathway Commons
These relations were computed from reaction records, so a cited paper may support only one of the underlying steps.

SLC8A2 catalyses a step that follows the step catalysed by ATP1A1 [PMID 1374913, 2430951, 2477373, 2484986, 2559024, 2838329 and 16 more]; ATP1A2 [PMID 1374913, 2430951, 2477373, 2484986, 2559024, 2838329 and 16 more]; ATP1A3 [PMID 1374913, 2430951, 2477373, 2484986, 2559024, 2838329 and 16 more]; ATP1A4 [PMID 1374913, 2430951, 2477373, 2484986, 2559024, 2838329 and 16 more]; ATP1B1 [PMID 1374913, 2430951, 2477373, 2484986, 2559024, 2838329 and 16 more]; ATP1B2 [PMID 1374913, 2430951, 2477373, 2484986, 2559024, 2838329 and 16 more]; ATP1B3 [PMID 1374913, 2430951, 2477373, 2484986, 2559024, 2838329 and 16 more]; ATP1B4 [PMID 2484986, 8833915, 9159180, 10456317, 12406570]; ATP2B1 [PMID 1309948, 1374913, 2457808, 2484986, 2844759, 5961668 and 57 more]; ATP2B3 [PMID 1309948, 1374913, 2457808, 2484986, 2844759, 5961668 and 57 more]; ATP2B4 [PMID 1309948, 1374913, 2457808, 2484986, 2844759, 5961668 and 57 more]; CLTRN [PMID 2484986, 12406570, 15632147, 18195088, 18400692, 19184091 and 1 more]; RRM1 [PMID 1324004, 2206910, 2484986, 12406570, 12719981, 14722772 and 4 more]; RRM2 [PMID 1324004, 2206910, 2484986, 12406570, 12719981, 14722772 and 4 more]; RRM2B [PMID 1324004, 2206910, 2484986, 12406570, 12719981, 14722772 and 4 more]; SLC10A2 [PMID 2484986, 6469982, 7592981, 8132774, 9109432, 12406570 and 2 more]; SLC12A1 [PMID 2484986, 7629105, 8640224, 10617769, 12406570, 12657561 and 1 more]; SLC12A3 [PMID 2484986, 8528245, 8670281, 8812482, 12406570, 12739168]; SLC13A1 [PMID 2484986, 10811962, 11161786, 12406570]; SLC13A2 [PMID 2484986, 8946005, 8967342, 12177002, 12406570, 12445824]; SLC13A3 [PMID 2484986, 10099705, 10794676, 12406570]; SLC13A4 [PMID 2484986, 10535998, 12406570, 15607730]; SLC13A5 [PMID 2484986, 8946005, 8967342, 12177002, 12406570, 12445824]; SLC17A1 [PMID 2484986, 8815811, 12406570, 12750889, 12759754, 12811560]; SLC17A2 [PMID 2484986, 8815811, 12406570, 12750889, 12759754, 12811560].
SLC8A2 catalyses a step that follows the step catalysed by SLC17A3 [PMID 2484986, 8815811, 12406570, 12750889, 12759754, 12811560]; SLC17A4 [PMID 2484986, 8815811, 12406570, 12750889, 12759754, 12811560]; SLC1A1 [PMID 2484986, 7914198, 12406570, 14530974]; SLC1A2 [PMID 2484986, 7521911, 12406570, 14530974]; SLC1A4 [PMID 2484986, 11824937, 12406570, 14502423, 14530974]; SLC1A5 [PMID 2484986, 8702519, 12406570, 14530974]; SLC1A6 [PMID 2484986, 12406570, 14530974]; SLC1A7 [PMID 2484986, 12406570, 14530974]; SLC20A1 [PMID 2484986, 8041748, 8815811, 12406570, 12750889, 12759754 and 2 more]; SLC22A5 [PMID 2484986, 10747860, 10891391, 10930503, 11133652, 11325958 and 3 more]; SLC23A1 [PMID 2484986, 10471399, 10556483, 10556521, 10631088, 11396616 and 4 more]; SLC24A2 [PMID 2484986, 9478004, 10484410, 10662833, 11294880, 12379639 and 2 more]; SLC24A3 [PMID 2484986, 9478004, 10484410, 10662833, 11294880, 12379639 and 2 more]; SLC25A20 [PMID 2484986, 10823827, 12406570]; SLC27A2 [PMID 2484986, 10479480, 12406570, 12856180, 15522816]; SLC27A3 [PMID 2484986, 9878842, 12406570, 12856180, 15522816]; SLC27A4 [PMID 2484986, 9878842, 12406570, 12856180, 15522816]; SLC27A5 [PMID 2484986, 10479480, 12406570, 12856180, 15522816]; SLC28A2 [PMID 2484986, 9435697, 12406570, 12856181]; SLC28A3 [PMID 2484986, 12406570, 12856181]; SLC34A2 [PMID 2484986, 8815811, 10610722, 12406570, 12750889, 12759754 and 3 more]; SLC34A3 [PMID 2484986, 8815811, 12406570, 12750889, 12759754, 12811560]; SLC38A1 [PMID 1348489, 1376926, 2484986, 7534987, 8954799, 10391915 and 11 more]; SLC38A2 [PMID 1348489, 2484986, 7534987, 8954799, 10747860, 10891391 and 9 more]; SLC38A3 [PMID 2484986, 10823827, 12406570, 12845534, 18195088].
SLC8A2 catalyses a step that follows the step catalysed by SLC38A4 [PMID 1348489, 1376926, 2484986, 7534987, 8954799, 10391915 and 11 more]; SLC38A5 [PMID 2484986, 10823827, 12406570, 12845534, 18195088]; SLC3A1 [PMID 2484986, 12406570, 14770310]; SLC3A2 [PMID 1348489, 1376926, 2484986, 7534987, 8954799, 10391915 and 11 more]; SLC4A10 [PMID 2484986, 12406570, 14722772]; SLC4A7 [PMID 1374913, 2484986, 8021246, 9235899, 9651366, 10347222 and 12 more]; SLC4A8 [PMID 2484986, 11133997, 12406570, 14722772]; SLC5A1 [PMID 1372904, 2484986, 2490366, 7537337, 7789985, 8063771 and 12 more]; SLC5A10 [PMID 1372904, 1415574, 2484986, 7537337, 7789985, 8282810 and 5 more]; SLC5A11 [PMID 1372904, 2484986, 7537337, 7789985, 12039040, 12133831 and 3 more]; SLC5A12 [PMID 1372904, 1415574, 2484986, 7537337, 7789985, 8282810 and 5 more]; SLC5A2 [PMID 1372904, 1415574, 2484986, 7537337, 7789985, 8282810 and 5 more]; SLC5A3 [PMID 1372904, 1415574, 2484986, 2490366, 7537337, 7789985 and 16 more]; SLC5A5 [PMID 1372904, 2484986, 2490366, 7537337, 7789985, 8063771 and 10 more]; SLC5A7 [PMID 2484986, 11027560, 11068039, 12406570, 12675135]; SLC5A9 [PMID 1372904, 1415574, 2484986, 7537337, 7789985, 8282810 and 6 more]; SLC6A1 [PMID 2484986, 12406570, 12719981]; SLC6A11 [PMID 2484986, 12406570, 12719981]; SLC6A12 [PMID 2484986, 12406570, 12719981]; SLC6A13 [PMID 2484986, 12406570, 12719981]; SLC6A14 [PMID 1348489, 1376926, 2484986, 7534987, 8954799, 10391915 and 14 more]; SLC6A2 [PMID 2484986, 12406570, 12719981]; SLC6A20 [PMID 2484986, 12406570, 15632147, 18195088, 18400692, 19184091 and 1 more]; SLC6A3 [PMID 2484986, 12406570, 12719981]; SLC6A4 [PMID 2484986, 12406570, 12719981].
SLC8A2 catalyses a step that follows the step catalysed by SLC6A5 [PMID 2484986, 12406570, 12719981]; SLC6A6 [PMID 1324004, 2206910, 2484986, 8010975, 12406570, 12719981 and 4 more]; SLC6A7 [PMID 2484986, 12406570, 12719981]; SLC6A8 [PMID 2484986, 7953292, 12406570, 12719981]; SLC7A1 [PMID 1348489, 1376926, 2484986, 7534987, 8954799, 10391915 and 11 more]; SLC7A2 [PMID 1348489, 1376926, 2484986, 7534987, 8954799, 10391915 and 11 more]; SLC7A3 [PMID 1348489, 1376926, 2484986, 7534987, 8954799, 10391915 and 11 more]; SLC7A5 [PMID 2484986, 12406570, 14770309, 14770310]; SLC7A6 [PMID 2484986, 11546643, 12406570, 14770309, 14770310, 18195088]; SLC7A7 [PMID 2484986, 11546643, 12406570, 14770310, 18195088]; SLC7A9 [PMID 2484986, 12406570, 12811560]; SLC9A1 [PMID 2484986, 2536298, 2581505, 7631746, 7759094, 8199403 and 5 more]; SLC9A2 [PMID 2484986, 2536298, 2581505, 7631746, 7759094, 8199403 and 5 more]; SLC9A3 [PMID 2484986, 2536298, 2581505, 7631746, 7759094, 8199403 and 5 more]; SLC9A4 [PMID 2484986, 2536298, 2581505, 7631746, 7759094, 8199403 and 5 more]; SLC9A7 [PMID 2484986, 11279194, 12406570, 15522866]; SLC9A8 [PMID 2484986, 11279194, 12406570, 15522866].
SLC8A2 catalyses a step that precedes the step catalysed by ATP1A1 [PMID 1374913, 2430951, 2477373, 2484986, 2559024, 2838329 and 16 more]; ATP1A2 [PMID 1374913, 2430951, 2477373, 2484986, 2559024, 2838329 and 16 more]; ATP1A3 [PMID 1374913, 2430951, 2477373, 2484986, 2559024, 2838329 and 16 more]; ATP1A4 [PMID 1374913, 2430951, 2477373, 2484986, 2559024, 2838329 and 16 more]; ATP1B1 [PMID 1374913, 2430951, 2477373, 2484986, 2559024, 2838329 and 16 more]; ATP1B2 [PMID 1374913, 2430951, 2477373, 2484986, 2559024, 2838329 and 16 more]; ATP1B3 [PMID 1374913, 2430951, 2477373, 2484986, 2559024, 2838329 and 16 more]; ATP1B4 [PMID 2484986, 8833915, 9159180, 10456317, 12406570]; ATP2B1 [PMID 1309948, 1374913, 2457808, 2484986, 2844759, 5961668 and 57 more]; ATP2B3 [PMID 1309948, 1374913, 2457808, 2484986, 2844759, 5961668 and 57 more]; ATP2B4 [PMID 1309948, 1374913, 2457808, 2484986, 2844759, 5961668 and 57 more]; CLTRN [PMID 2484986, 12406570, 15632147, 18195088, 18400692, 19184091 and 1 more]; RRM1 [PMID 1324004, 2206910, 2484986, 12406570, 12719981, 14722772 and 4 more]; RRM2 [PMID 1324004, 2206910, 2484986, 12406570, 12719981, 14722772 and 4 more]; RRM2B [PMID 1324004, 2206910, 2484986, 12406570, 12719981, 14722772 and 4 more]; SLC10A2 [PMID 2484986, 6469982, 7592981, 8132774, 9109432, 12406570 and 2 more]; SLC12A1 [PMID 2484986, 7629105, 8640224, 10617769, 12406570, 12657561 and 1 more]; SLC12A3 [PMID 2484986, 8528245, 8670281, 8812482, 12406570, 12739168]; SLC13A1 [PMID 2484986, 10811962, 11161786, 12406570]; SLC13A2 [PMID 2484986, 8946005, 8967342, 12177002, 12406570, 12445824]; SLC13A3 [PMID 2484986, 10099705, 10794676, 12406570]; SLC13A4 [PMID 2484986, 10535998, 12406570, 15607730]; SLC13A5 [PMID 2484986, 8946005, 8967342, 12177002, 12406570, 12445824]; SLC17A1 [PMID 2484986, 8815811, 12406570, 12750889, 12759754, 12811560]; SLC17A2 [PMID 2484986, 8815811, 12406570, 12750889, 12759754, 12811560].
SLC8A2 catalyses a step that precedes the step catalysed by SLC17A3 [PMID 1374913, 2484986, 8021246, 8815811, 12406570, 12750889 and 5 more]; SLC17A4 [PMID 2484986, 8815811, 12406570, 12750889, 12759754, 12811560]; SLC1A1 [PMID 2484986, 7914198, 12406570, 14530974]; SLC1A2 [PMID 2484986, 7521911, 12406570, 14530974]; SLC1A4 [PMID 2484986, 11824937, 12406570, 14502423, 14530974]; SLC1A5 [PMID 2484986, 8702519, 12406570, 14530974]; SLC1A6 [PMID 2484986, 12406570, 14530974]; SLC1A7 [PMID 2484986, 12406570, 14530974]; SLC20A1 [PMID 2484986, 8041748, 8815811, 12406570, 12750889, 12759754 and 2 more]; SLC22A5 [PMID 2484986, 10747860, 10891391, 10930503, 11133652, 11325958 and 3 more]; SLC23A1 [PMID 2484986, 10471399, 10556483, 10556521, 10631088, 11396616 and 4 more]; SLC24A2 [PMID 2484986, 9478004, 10484410, 10662833, 11294880, 12379639 and 2 more]; SLC24A3 [PMID 2484986, 9478004, 10484410, 10662833, 11294880, 12379639 and 2 more]; SLC25A20 [PMID 2484986, 10823827, 12406570]; SLC27A2 [PMID 2484986, 10479480, 12406570, 12856180, 15522816]; SLC27A3 [PMID 2484986, 9878842, 12406570, 12856180, 15522816]; SLC27A4 [PMID 2484986, 9878842, 12406570, 12856180, 15522816]; SLC27A5 [PMID 2484986, 10479480, 12406570, 12856180, 15522816]; SLC28A2 [PMID 2484986, 9435697, 12406570, 12856181]; SLC28A3 [PMID 2484986, 12406570, 12856181]; SLC34A2 [PMID 2484986, 8815811, 10610722, 12406570, 12750889, 12759754 and 3 more]; SLC34A3 [PMID 2484986, 8815811, 12406570, 12750889, 12759754, 12811560]; SLC38A1 [PMID 1348489, 1376926, 2484986, 7534987, 8954799, 10391915 and 11 more]; SLC38A2 [PMID 1348489, 2484986, 7534987, 8954799, 10747860, 10891391 and 9 more]; SLC38A3 [PMID 2484986, 10823827, 12406570, 12845534, 18195088].
SLC8A2 catalyses a step that precedes the step catalysed by SLC38A4 [PMID 1348489, 1376926, 2484986, 7534987, 8954799, 10391915 and 11 more]; SLC38A5 [PMID 2484986, 10823827, 12406570, 12845534, 18195088]; SLC3A1 [PMID 2484986, 12406570, 14770310]; SLC3A2 [PMID 1348489, 1376926, 2484986, 7534987, 8954799, 10391915 and 11 more]; SLC4A10 [PMID 2484986, 12406570, 14722772]; SLC4A7 [PMID 1374913, 2484986, 8021246, 9235899, 9651366, 10347222 and 12 more]; SLC4A8 [PMID 2484986, 11133997, 12406570, 14722772]; SLC5A1 [PMID 1372904, 2484986, 2490366, 7537337, 7789985, 8063771 and 12 more]; SLC5A10 [PMID 1372904, 1415574, 2484986, 7537337, 7789985, 8282810 and 5 more]; SLC5A11 [PMID 1372904, 2484986, 7537337, 7789985, 12039040, 12133831 and 3 more]; SLC5A12 [PMID 1372904, 1415574, 2484986, 7537337, 7789985, 8282810 and 5 more]; SLC5A2 [PMID 1372904, 1415574, 2484986, 7537337, 7789985, 8282810 and 5 more]; SLC5A3 [PMID 1372904, 1415574, 2484986, 2490366, 7537337, 7789985 and 16 more]; SLC5A5 [PMID 1372904, 2484986, 2490366, 7537337, 7789985, 8063771 and 10 more]; SLC5A7 [PMID 2484986, 11027560, 11068039, 12406570, 12675135]; SLC5A9 [PMID 1372904, 1415574, 2484986, 7537337, 7789985, 8282810 and 6 more]; SLC6A1 [PMID 2484986, 12406570, 12719981]; SLC6A11 [PMID 2484986, 12406570, 12719981]; SLC6A12 [PMID 2484986, 12406570, 12719981]; SLC6A13 [PMID 2484986, 12406570, 12719981]; SLC6A14 [PMID 1348489, 1376926, 2484986, 7534987, 8954799, 10391915 and 14 more]; SLC6A2 [PMID 2484986, 12406570, 12719981]; SLC6A20 [PMID 2484986, 12406570, 15632147, 18195088, 18400692, 19184091 and 1 more]; SLC6A3 [PMID 2484986, 12406570, 12719981]; SLC6A4 [PMID 2484986, 12406570, 12719981].
SLC8A2 catalyses a step that precedes the step catalysed by SLC6A5 [PMID 2484986, 12406570, 12719981]; SLC6A6 [PMID 1324004, 2206910, 2484986, 8010975, 12406570, 12719981 and 4 more]; SLC6A7 [PMID 2484986, 12406570, 12719981]; SLC6A8 [PMID 2484986, 7953292, 12406570, 12719981]; SLC7A1 [PMID 1348489, 1376926, 2484986, 7534987, 8954799, 10391915 and 11 more]; SLC7A2 [PMID 1348489, 1376926, 2484986, 7534987, 8954799, 10391915 and 11 more]; SLC7A3 [PMID 1348489, 1376926, 2484986, 7534987, 8954799, 10391915 and 11 more]; SLC7A5 [PMID 2484986, 12406570, 14770309, 14770310]; SLC7A6 [PMID 2484986, 11546643, 12406570, 14770309, 14770310, 18195088]; SLC7A7 [PMID 2484986, 11546643, 12406570, 14770310, 18195088]; SLC7A9 [PMID 2484986, 12406570, 12811560]; SLC9A1 [PMID 2484986, 2536298, 2581505, 7631746, 7759094, 8199403 and 5 more]; SLC9A2 [PMID 2484986, 2536298, 2581505, 7631746, 7759094, 8199403 and 5 more]; SLC9A3 [PMID 2484986, 2536298, 2581505, 7631746, 7759094, 8199403 and 5 more]; SLC9A4 [PMID 2484986, 2536298, 2581505, 7631746, 7759094, 8199403 and 5 more]; SLC9A7 [PMID 1374913, 2484986, 8021246, 11279194, 11940519, 12406570 and 3 more]; SLC9A8 [PMID 1374913, 2484986, 8021246, 11279194, 12406570, 15522866 and 2 more].
SLC8A2 controls transport of the chemical Sodium [PMID 2484986, 12406570]; calcium(2+) [PMID 1374913, 2484986, 8021246, 12406570, 20298697, 26421717].